Caption: In the absence of homologous sequences, free DSBs are repaired by nuclease and polymerase-dependent IR (pathway A). In the presence of a suitable homologous sequence, free DSBs may be repaired by RDR (pathway B). This involves resectioning of the DNA ends by RecBC and loading of RecA onto the ssDNA produced. These RecA-ssDNA filaments catalyze D-loop formation and repair of the DSB. This pathway may also contribute to the repair of replication forks when they encounter the free DSB. Finally, replication forks that encounter topoisomerases that are covalently-bound to the DNA are repaired by recombination-dependent fork repair (pathway C). This involves RecG-mediated fork regression and RuvC cleavage to produce DSEs where RecBC mediates RecA-ssDNA filament formation. These filaments catalyze strand invasion of a homologous sequence where PriA, and possibly Pol II, help to reestablish a processive replication fork. With sufficient accumulation of DSBs and collapsed forks, persistent RecA-ssDNA filaments induce levels of LexA cleavage sufficient to de-repress the error prone polymerases, Pol IV and Pol V, which cooperate to induce mutations (pathway D). Once resistance-conferring mutations are made, DSBs and collapsed forks cease to accumulate and RecA-filaments no longer persist. Subsequently, the cellular concentration of LexA increases, shutting down expression of the pro-mutagenic polymerases. See text for details.
Paper: Inhibition of Mutation and Combating the Evolution of Antibiotic Resistance. Ryan T Cirz, et al. PLoS Biol. 2005 Jun;3(6):e176. PMC1088971, F3
Pathway figure: Inhibition of Mutation and Combating the Evolution of Antibiotic Resistance
